dehydronifedipine
Mus musculus, Comparative Toxicogenomics Database, MeSH C117802

Interactions in context:
- [CYP3A11 protein results in increased metabolism of Nifedipine] which results in increased chemical synthesis of dehydronifedipine (PMID 30503582)
